Topical treatment with AAE alters the murine HF metabolome
Annurca Apple Polyphenols Ignite Keratin Production in Hair Follicles by Inhibiting the Pentose Phosphate Pathway and Amino Acid Oxidation. Nadia Badolati, et al. Nutrients. 2018 Oct;10(10):1406. PMC6213762, F4

Topical treatment with AAE alters the murine HF metabolome. Schematic cartoon depicting some of the metabolic reactions positively (green box) or negatively (red boxes) affected by AAE in murine HFs. Red and green arrowheads indicate reactions halted or stimulated by AAE, respectively. Red and green dots indicate metabolites whose intracellular concentration resulted decreased or increased by treatment with AAE, respectively.

Automatic matches of the figure's words to Homo sapiens gene names (unchecked): TYR
